Apoptosis through death receptors: a signaling pathway in TLE(HS)
Apoptosis through Death Receptors in Temporal Lobe Epilepsy-Associated Hippocampal Sclerosis. Marcelo Ananias Teocchi, et al. Mediators Inflamm. 2016;2016:8290562. PMC4781997, Figure 3

Apoptosis through death receptors: a signaling pathway in TLE(HS). This pathway was generated by the IPA software, based on 10 of the 15 upregulated genes (cutoff 2.0-fold change; see ) in hippocampal tissues from TLE(HS) patients (n = 12) compared to post mortem controls (n = 4). The biological relationship between two genes, represented as nodes, is shown as a line. Nodes with different shapes indicate different functional class. The pathway created did not include the following genes: NFKB2, NGFR, TNFSF10, TNFRSF10C, and TNFSF10D. The function “nervous relaxed” was used. A, activation; E, expression regulation; I, inhibition; L, proteolysis; LO, localization; M, biochemical modification; P, phosphorylation; PD, protein-DNA interaction; PP, protein-protein interaction; RB, regulation of binding; T, transcription; and TR, translocation.

Automatic matches of the figure's words to Homo sapiens gene names (unchecked): CASP7, TP53, RELA, TNFRSF10A, TNFRSF6B, RB1, NFKBIA, CASP8, TNFRSF1A
